# ADAMTS3
Organism: Homo sapiens
Protein name: A disintegrin and metalloproteinase with thrombospondin motifs 3

Receptors in cell-cell communication lists:
CCBE1 (Collagen and calcium-binding EGF domain-containing protein 1): listed by CellTalkDB, LIANA consensus, NicheNet v2; PMID 27159393